Target: TANGO6
Organism: Homo sapiens
Identifier: Q9C0B7
Protein name: Transport and Golgi organization protein 6 homolog

Regulation collected from pathway and interaction resources:
AR (Androgen receptor) regulates transcription of TANGO6 [HTRIdb; PMID 20610535]
FOXP3 (Forkhead box protein P3) regulates transcription of TANGO6 [HTRIdb; PMID 20554955]

Intercellular roles and location: intracellular, transmembrane, transmembrane predicted